A human signalling or metabolic network element (an asterisk marks a variant)

Definition:
AngII -> AGTR1 -> NOX2 -> ROS -> NFKB -> (VCAM1,IL6,MMP2,MMP9)

Steps:
1) AngII (Angiotensin II) activates AGTR1.
2) AGTR1 activates NOX2 (CYBB).
3) NOX2 leads to ROS (Superoxide+Hydrogen peroxide).
4) ROS activates NFKB (NFKB1+RELA).
5) NFKB activates (VCAM1,IL6,MMP2,MMP9).

Metabolites:
  Angiotensin II (C02135)
  Superoxide (C00704)
  Hydrogen peroxide (C00027)

Genes:
  AGTR1; angiotensin II receptor type 1 (GeneID 185)
  CYBB; cytochrome b-245 beta chain (GeneID 1536)
  NFKB1; nuclear factor kappa B subunit 1 (GeneID 4790)
  RELA; RELA proto-oncogene, NF-kB subunit (GeneID 5970)
  VCAM1; vascular cell adhesion molecule 1 (GeneID 7412)
  IL6; interleukin 6 (GeneID 3569)
  MMP2; matrix metallopeptidase 2 (GeneID 4313)
  MMP9; matrix metallopeptidase 9 (GeneID 4318)

The network described above: AngII-AT1R-NOX2 signaling pathway
KEGG network element N01306, Homo sapiens
Type: Reference

Network maps:
  SARS coronavirus 2 (SARS-CoV-2) (nt06171)

References:
  Nguyen Dinh Cat A et al. Angiotensin II, NADPH oxidase, and redox signaling in the vasculature. Antioxid Redox Signal 19:1110-20 (2013) doi:10.1089/ars.2012.4641
  Forrester SJ et al. Angiotensin II Signal Transduction: An Update on Mechanisms of Physiology and Pathophysiology. Physiol Rev 98:1627-1738 (2018) doi:10.1152/physrev.00038.2017
  Harrison DG et al. Interactions of angiotensin II with NAD(P)H oxidase, oxidant stress and cardiovascular disease. J Renin Angiotensin Aldosterone Syst 4:51-61 (2003) doi:10.3317/jraas.2003.014
